Biosynthetic pathway to produce patchoulol and Alpha- and Beta-santalol in S
Biotechnologies in Perfume Manufacturing: Metabolic Engineering of Terpenoid Biosynthesis. Alessia Shelby Manina, et al. Int J Mol Sci. 2023 May;24(9). PMC10178209, F4

Biosynthetic pathway to produce patchoulol and α- and β-santalol in S. cerevisiae in the works of Zha et al. (2020) [47] and Ma et al. (2019) [9]. Erg10—acetyl-CoA C-acetyltransferase; Erg13—hydroxymethylglutaryl-CoA synthase; tHMGR—truncated 3-hydroxyl-3-methylglutaryl-CoA reductase; Erg12—mevalonate kinase; MVA—mevalonate; MVA-P—mevalonate phosphate; MVA-PP—mevalonate diphosphate; Erg8—phosphomevalonate kinase; Erg19—diphosphomevalonate decarboxylase; IDI1—isopentenyl diphosphate δ-isomerase; Erg20—farnesyl diphosphate synthase; Erg9—squalene synthase; SaSS—α-santalene synthase from S. album; PTS—patchoulol synthase; P450—enzymes of the cytochrome P450 family (CYPs). Dashed-line arrow indicates multiple steps.

Possible Homo sapiens genes, matched automatically to the figure's text: PTS, KLHL27, IDI1
